Organism: Homo sapiens
Source: UniProt tissue, tissue

Members (3):
1. GSN, NRG1, TINAGL1

Category: Skeletal muscle cells